microRNA: hsa-miR-6789-3p
Species: Homo sapiens
Database: miRTarBase
Content: experimentally tested microRNA to target interactions; genes are those of the organism named

Weak evidence from HITS-CLIP, PMID 19536157 (4):
- C3orf36 (chromosome 3 putative open reading frame 36)
- EXTL3 (exostosin like glycosyltransferase 3)
- PCYT2 (phosphate cytidylyltransferase 2, ethanolamine)
- LINC02897 (long independently transcribed non-coding RNA 2897)

Weak evidence from HITS-CLIP, PMID 23313552 (6):
- CHST6 (carbohydrate sulfotransferase 6)
- GSR (glutathione-disulfide reductase)
- PPIL4 (peptidylprolyl isomerase like 4)
- RPS19 (ribosomal protein S19)
- STK4 (serine/threonine kinase 4)
- WDR59 (WD repeat domain 59)

Weak evidence from HITS-CLIP, PMID 23824327 (35):
- ARIH2OS (ARIH2 opposite strand lncRNA)
- B3GALT5 (beta-1,3-galactosyltransferase 5)
- BRMS1L (BRMS1 like transcriptional repressor)
- BRSK2 (BR serine/threonine kinase 2)
- CD99 (CD99 molecule (Xg blood group))
- CPT1A (carnitine palmitoyltransferase 1A)
- DPY19L4 (dpy-19 like 4)
- ERGIC1 (endoplasmic reticulum-golgi intermediate compartment 1)
- FBXO48 (F-box protein 48)
- FZD2 (frizzled class receptor 2)
- ICA1L (islet cell autoantigen 1 like)
- KDSR (3-ketodihydrosphingosine reductase)
- MAPK1 (mitogen-activated protein kinase 1)
- MASTL (microtubule associated serine/threonine kinase like)
- MPLKIP (M-phase specific PLK1 interacting protein)
- MRTO4 (MRT4 homolog, ribosome maturation factor)
- NFRKB (nuclear factor related to kappaB binding protein)
- NKX2-3 (NK2 homeobox 3)
- PLPP3 (phospholipid phosphatase 3)
- RAB10 (RAB10, member RAS oncogene family)
- RDH13 (retinol dehydrogenase 13)
- SERF1B (small EDRK-rich factor 1B)
- SF3A1 (splicing factor 3a subunit 1)
- SIK2 (salt inducible kinase 2)
- SLC25A33 (solute carrier family 25 member 33)
- STAT3 (signal transducer and activator of transcription 3)
- STXBP2 (syntaxin binding protein 2)
- TAS2R5 (taste 2 receptor member 5)
- TMEM106B (transmembrane protein 106B)
- TRIM72 (tripartite motif containing 72)
- TTC38 (tetratricopeptide repeat domain 38)
- WNT2B (Wnt family member 2B)
- ZMYM4 (zinc finger MYM-type containing 4)
- ZNF417 (zinc finger protein 417)
- ZNF454 (zinc finger protein 454)

Weak evidence from HITS-CLIP, PMID 24906430 (1):
ZKSCAN1

Weak evidence from HITS-CLIP, PMID 27418678 (1):
- LETMD1 (LETM1 domain containing 1)

Weak evidence from PAR-CLIP, PMID 20371350 (1):
HIC2

Weak evidence from PAR-CLIP, PMID 22012620 (1):
- RRAGD (Ras related GTP binding D)

Weak evidence from PAR-CLIP, PMID 22291592 (1):
PNMA8B

Weak evidence from PAR-CLIP, PMID 23592263 (3):
- MSC (musculin)
- NFIX (nuclear factor I X)
- NQO2 (N-ribosyldihydronicotinamide:quinone dehydrogenase 2)

Weak evidence from PAR-CLIP, PMID 24398324 (1):
- VAV3 (vav guanine nucleotide exchange factor 3)

Weak evidence from PAR-CLIP, PMID 26701625 (8):
ASB16 BSG CHST1 CYTH2 GCM1 GEN1 SH3GL1 UBE2I

Weak evidence from PAR-CLIP, PMID 27292025 (7):
BAIAP2L1, DOCK11, GAN, GGCX, LAT2, PROSER3, TMEM33
